il 2 signaling pathway
Signed pathway graph from BioCarta. Organism: Homo sapiens.

guanosine 5`-triphosphate activates or gives rise to (+) nucleoside diphosphate; HRAS
IL-2/IL-2R-alpha/IL-2R-beta/IL-2R-gamma/JAK1/JAK3 is a complex of IL2, IL-2R-alpha/IL-2R-beta/IL-2R-gamma/JAK1/JAK3
IL-2/IL-2R-alpha/IL-2R-beta/IL-2R-gamma/JAK1/JAK3/LCK/SYK is a complex of SYK, LCK, IL-2/IL-2R-alpha/IL-2R-beta/IL-2R-gamma/JAK1/JAK3
IL-2/IL-2R-alpha/IL-2R-beta/IL-2R-gamma/JAK1/JAK3/LCK/SYK activates or gives rise to (+) SHC/GRB2/SOS-1; STAT5
STAT5/STAT5 is a complex of STAT5
STAT5/STAT5 activates or gives rise to (+) STAT5/STAT5
SHC/GRB2/SOS-1 activates or gives rise to (+) HRAS
HRAS activates or gives rise to (+) nucleoside diphosphate

Genes (7): GRB2, HRAS, IL2, JAK1, JAK3, LCK, SYK